Reaction: 7-(Aminomethyl)-7-deazaguanine-tRNA + S-Adenosyl-L-methionine <-> Adenine + Methionine + Epoxyqueuosine-tRNA (SABIO-RK)

Escherichia coli: enzyme (EC 2.4.99.17).
  7-(Aminomethyl)-7-deazaguanine-tRNA + S-Adenosyl-L-methionine => Adenine + Methionine + Epoxyqueuosine-tRNA; rate law Competitive product inhibition; recombinant; pH 8.7, 37 °C; concentration(Epoxyqueuosine-tRNA) 0 to 2e-05 M, Ki(7-(Aminomethyl)-7-deazaguanine-tRNA) 1e-06 ± 3e-07 M, Km(S-Adenosyl-L-methionine) 9.8e-05 ± 5e-06 M, Ki(Epoxyqueuosine-tRNA) 2.3e-06 ± 4e-07 M, Km(7-(Aminomethyl)-7-deazaguanine-tRNA) 1.9e-06 ± 7e-07 M, concentration(unknown compound) 5e-08 M, concentration(7-(Aminomethyl)-7-deazaguanine-tRNA) 5e-07 to 1e-05 M, concentration(S-Adenosyl-L-methionine) 2.5e-05 M
  7-(Aminomethyl)-7-deazaguanine-tRNA + S-Adenosyl-L-methionine => Adenine + Epoxyqueuosine-tRNA + Methionine; rate law Uncompetitive product inhibition; recombinant; pH 8.7, 37 °C; concentration(unknown compound) 5e-08 M, concentration(S-Adenosyl-L-methionine) 1e-05 to 0.0005 M, concentration(Epoxyqueuosine-tRNA) 0 to 0.00025 M, Ki(S-Adenosyl-L-methionine) 5.2e-05 ± 6e-06 M, Ki(Epoxyqueuosine-tRNA) 1.02e-05 ± 6e-07 M, Km(S-Adenosyl-L-methionine) 9.8e-05 ± 5e-06 M, concentration(7-(Aminomethyl)-7-deazaguanine-tRNA) 1.3e-06 M, Ki(Epoxyqueuosine-tRNA) 1.25e-05 ± 2e-07 M, Km(7-(Aminomethyl)-7-deazaguanine-tRNA) 1.9e-06 ± 7e-07 M
  S-Adenosyl-L-methionine + 7-(Aminomethyl)-7-deazaguanine-tRNA => Epoxyqueuosine-tRNA + Adenine + Methionine; rate law Uncompetitive product inhibition; recombinant; pH 8.7, 37 °C; concentration(Methionine) 0 to 0.00036 M, concentration(7-(Aminomethyl)-7-deazaguanine-tRNA) 1e-05 M, Ki(S-Adenosyl-L-methionine) 5.2e-05 ± 6e-06 M, Km(S-Adenosyl-L-methionine) 9.8e-05 ± 5e-06 M, Ki(S-Adenosyl-L-methionine) 1.53e-05 ± 2e-06 M, concentration(unknown compound) 5e-08 M, Km(7-(Aminomethyl)-7-deazaguanine-tRNA) 1.9e-06 ± 7e-07 M, concentration(S-Adenosyl-L-methionine) 0.0005 to 0.002 M
  7-(Aminomethyl)-7-deazaguanine-tRNA + S-Adenosyl-L-methionine => Adenine + Epoxyqueuosine-tRNA + Methionine; rate law Noncompetitive product inhibition; recombinant; pH 8.7, 37 °C; concentration(Methionine) 0 to 0.00036 M, concentration(7-(Aminomethyl)-7-deazaguanine-tRNA) 6.5e-07 M, Km(S-Adenosyl-L-methionine) 9.8e-05 ± 5e-06 M, Ki(S-Adenosyl-L-methionine) 8.9e-06 ± 1.7e-06 M, Ki(S-Adenosyl-L-methionine) 5.2e-05 ± 6e-06 M, concentration(S-Adenosyl-L-methionine) 1e-05 to 0.0005 M, Km(7-(Aminomethyl)-7-deazaguanine-tRNA) 1.9e-06 ± 7e-07 M, Ki(S-Adenosyl-L-methionine) 2.19e-05 ± 1.8e-06 M, concentration(unknown compound) 5e-08 M
  S-Adenosyl-L-methionine + 7-(Aminomethyl)-7-deazaguanine-tRNA => Adenine + Methionine + Epoxyqueuosine-tRNA; rate law Uncompetitive product inhibition; recombinant; pH 8.7, 37 °C; concentration(S-Adenosyl-L-methionine) 5e-05 M, concentration(Methionine) 0 to 0.000342 M, concentration(unknown compound) 5e-08 M, Ki(7-(Aminomethyl)-7-deazaguanine-tRNA) 1e-06 ± 3e-07 M, concentration(7-(Aminomethyl)-7-deazaguanine-tRNA) 3.8e-07 to 1e-05 M, Km(7-(Aminomethyl)-7-deazaguanine-tRNA) 1.9e-06 ± 7e-07 M, Km(S-Adenosyl-L-methionine) 9.8e-05 ± 5e-06 M, Ki(7-(Aminomethyl)-7-deazaguanine-tRNA) 6.28e-05 ± 6.1e-06 M
  7-(Aminomethyl)-7-deazaguanine-tRNA + S-Adenosyl-L-methionine => Epoxyqueuosine-tRNA + Methionine + Adenine; rate law Noncompetitive product inhibition; recombinant; pH 8.7, 37 °C; Ki(Adenine) 1.22e-05 ± 1.7e-06 M, concentration(7-(Aminomethyl)-7-deazaguanine-tRNA) 6.5e-07 M, Ki(Adenine) 4.61e-05 ± 5.5e-06 M, concentration(S-Adenosyl-L-methionine) 1e-05 to 0.0005 M, concentration(unknown compound) 5e-08 M, Km(S-Adenosyl-L-methionine) 9.8e-05 ± 5e-06 M, Ki(S-Adenosyl-L-methionine) 5.2e-05 ± 6e-06 M, Km(7-(Aminomethyl)-7-deazaguanine-tRNA) 1.9e-06 ± 7e-07 M, concentration(Adenine) 0 to 0.00036 M
  S-Adenosyl-L-methionine + 7-(Aminomethyl)-7-deazaguanine-tRNA => Adenine + Epoxyqueuosine-tRNA + Methionine; rate law Uncompetitive product inhibition; recombinant; pH 8.7, 37 °C; Ki(Adenine) 2.11e-05 ± 2e-07 M, concentration(S-Adenosyl-L-methionine) 0.001 M, Km(7-(Aminomethyl)-7-deazaguanine-tRNA) 1.9e-06 ± 7e-07 M, Km(S-Adenosyl-L-methionine) 9.8e-05 ± 5e-06 M, Ki(7-(Aminomethyl)-7-deazaguanine-tRNA) 1e-06 ± 3e-07 M, concentration(7-(Aminomethyl)-7-deazaguanine-tRNA) 1.5e-05 to 3.3e-05 M, concentration(unknown compound) 5e-08 M, concentration(Adenine) 0 to 0.000342 M
  7-(Aminomethyl)-7-deazaguanine-tRNA + S-Adenosyl-L-methionine => Adenine + Methionine + Epoxyqueuosine-tRNA; rate law Noncompetitive product inhibition; recombinant; pH 8.7, 37 °C; concentration(Adenine) 0 to 0.000342 M, concentration(S-Adenosyl-L-methionine) 5e-05 M, Ki(Adenine) 1.12e-05 ± 2e-06 M, Ki(Adenine) 2.1e-05 ± 4e-06 M, concentration(7-(Aminomethyl)-7-deazaguanine-tRNA) 3.8e-07 to 1e-05 M, Ki(7-(Aminomethyl)-7-deazaguanine-tRNA) 1e-06 ± 3e-07 M, concentration(unknown compound) 5e-08 M, Km(7-(Aminomethyl)-7-deazaguanine-tRNA) 1.9e-06 ± 7e-07 M, Km(S-Adenosyl-L-methionine) 9.8e-05 ± 5e-06 M
  S-Adenosyl-L-methionine + 7-(Aminomethyl)-7-deazaguanine-tRNA => Methionine + Adenine + Epoxyqueuosine-tRNA; rate law Uncompetitive inhibition; recombinant; pH 8.7, 37 °C; Km(S-Adenosyl-L-methionine) 9.8e-05 ± 5e-06 M, Ki(S-Adenosyl-L-homocysteine) 8e-07 ± 3e-08 M, concentration(unknown compound) 5e-08 M, Km(7-(Aminomethyl)-7-deazaguanine-tRNA) 1.9e-06 ± 7e-07 M, Ki(7-(Aminomethyl)-7-deazaguanine-tRNA) 1e-06 ± 3e-07 M, concentration(7-(Aminomethyl)-7-deazaguanine-tRNA) 7.5e-07 M, concentration(S-Adenosyl-L-homocysteine) 0 to 5e-05 M, concentration(S-Adenosyl-L-methionine) 1e-05 to 0.0004 M
  7-(Aminomethyl)-7-deazaguanine-tRNA + S-Adenosyl-L-methionine => Methionine + Adenine + Epoxyqueuosine-tRNA; rate law Uncompetitive inhibition; recombinant; pH 8.7, 37 °C; Km(S-Adenosyl-L-methionine) 9.8e-05 ± 5e-06 M, concentration(Sinefungin) 0 to 0.0001 M, Ki(Sinefungin) 5.5e-06 ± 1e-07 M, concentration(unknown compound) 5e-08 M, concentration(7-(Aminomethyl)-7-deazaguanine-tRNA) 7.5e-07 M, concentration(S-Adenosyl-L-methionine) 1e-05 to 0.0004 M, Ki(7-(Aminomethyl)-7-deazaguanine-tRNA) 1e-06 ± 3e-07 M, Km(7-(Aminomethyl)-7-deazaguanine-tRNA) 1.9e-06 ± 7e-07 M
  7-(Aminomethyl)-7-deazaguanine-tRNA + S-Adenosyl-L-methionine => Adenine + Methionine + Epoxyqueuosine-tRNA; rate law Competitive inhibition; recombinant; pH 8.7, 37 °C; concentration(Sinefungin) 0 to 0.0001 M, Ki(Sinefungin) 0.000133 ± 1.8e-05 M, concentration(S-Adenosyl-L-methionine) 2.5e-05 to 0.001 M, Km(S-Adenosyl-L-methionine) 9.8e-05 ± 5e-06 M, concentration(unknown compound) 5e-08 M, Km(7-(Aminomethyl)-7-deazaguanine-tRNA) 1.9e-06 ± 7e-07 M, Ki(S-Adenosyl-L-methionine) 5.2e-05 ± 6e-06 M, concentration(7-(Aminomethyl)-7-deazaguanine-tRNA) 1.8e-07 to 3.75e-06 M
  S-Adenosyl-L-methionine + 7-(Aminomethyl)-7-deazaguanine-tRNA => Methionine + Epoxyqueuosine-tRNA + Adenine; rate law Competitive inhibition; recombinant; pH 8.7, 37 °C; Ki(S-Adenosyl-L-homocysteine) 4.6e-06 ± 5e-07 M, concentration(S-Adenosyl-L-homocysteine) 0 to 5e-05 M, concentration(unknown compound) 5e-08 M, Km(S-Adenosyl-L-methionine) 9.8e-05 ± 5e-06 M, concentration(7-(Aminomethyl)-7-deazaguanine-tRNA) 1.8e-07 to 3.75e-06 M, Km(7-(Aminomethyl)-7-deazaguanine-tRNA) 1.9e-06 ± 7e-07 M, Ki(S-Adenosyl-L-methionine) 5.2e-05 ± 6e-06 M, concentration(S-Adenosyl-L-methionine) 2.5e-05 to 0.001 M
  S-Adenosyl-L-methionine + 7-(Aminomethyl)-7-deazaguanine-tRNA => Adenine + Methionine + Epoxyqueuosine-tRNA; rate law Sequential ordered Bi Ter; recombinant; pH 8.7, 37 °C; Ki(S-Adenosyl-L-methionine) 5.2e-05 ± 6e-06 M, concentration(7-(Aminomethyl)-7-deazaguanine-tRNA) 3.8e-07 to 7.5e-06 M, concentration(unknown compound) 5e-08 M, Km(7-(Aminomethyl)-7-deazaguanine-tRNA) 1.9e-06 ± 7e-07 M, Ki(7-(Aminomethyl)-7-deazaguanine-tRNA) 1e-06 ± 3e-07 M, concentration(S-Adenosyl-L-methionine) 1e-05 to 0.001 M, Km(S-Adenosyl-L-methionine) 9.8e-05 ± 5e-06 M